OR52L1 (olfactory receptor, family 52, subfamily L, member 1)
Signalling relations curated in SPIKE. Organism: Homo sapiens.

- Member of: Olfactory receptors-F52 (family)